Glycan: Amylopectin
KEGG glycan G11610
Also called: (Glc)3 (*)3

Properties
- Composition: (Glc)3 (*)3

Classification
- Compounds with biological roles > Carbohydrates > Polysaccharides > Homopolysaccharides
